CENPK (centromere protein K)
Signalling relations curated in SPIKE. Organism: Homo sapiens.

- Upstream: MYC activates (+) CENPK by transcription regulation. MYC putative target genes [Zeller 2006, PMID 17093053]